phosphatidylcholine biosynthesis II

Organisms with evidence: Arabidopsis thaliana col, Daucus carota, Lemna paucicostata
Source: MetaCyc

Reaction steps:
1. S-adenosyl-L-methionine + O-phosphoethanolamine => H+ + S-adenosyl-L-homocysteine + N-methylethanolamine phosphate (EC 2.1.1.103; 2.1.1.103-RXN)
   enzyme: phosphoethanolamine N-methyltransferase, gene not recorded
   enzyme: S-adenosyl-L-methionine:ethanolamine-phosphate N-methyltransferase, gene not recorded (protein phosphoethanolamine N-methyltransferase)
   enzyme: phosphoethanolamine N-methyltransferase [Spinacia oleracea], encoded by PEAMT
   enzyme: phosphoethanolamine N-methyltransferase [Arabidopsis thaliana], encoded by NMT 1
2. S-adenosyl-L-methionine + N-methylethanolamine phosphate => H+ + N-dimethylethanolamine phosphate + S-adenosyl-L-homocysteine (EC 2.1.1.103; RXN-5642)
   enzyme: S-adenosyl-L-methionine:N-methylethanolamine-phosphate N-methyltransferase, gene not recorded (protein phosphoethanolamine N-methyltransferase)
   enzyme: N-methylphosphoethanolamine N-methyltransferase, gene not recorded
   enzyme: S-adenosyl-L-methionine:N-methylethanolamine-phosphate N-methyltransferase [Arabidopsis thaliana], encoded by NMT 1
   enzyme: S-adenosyl-L-methionine:N-methylethanolamine-phosphate N-methyltransferase [Spinacia oleracea], encoded by PEAMT
3. S-adenosyl-L-methionine + N-dimethylethanolamine phosphate => H+ + phosphocholine + S-adenosyl-L-homocysteine (EC 2.1.1.103; RXN-5643)
   enzyme: S-adenosyl-L-methionine:N-dimethylethanolamine-phosphate N-methyltransferase, gene not recorded (protein phosphoethanolamine N-methyltransferase)
   enzyme: S-adenosyl-L-methionine:N-dimethylethanolamine-phosphate N-methyltransferase [Arabidopsis thaliana], encoded by NMT 1
   enzyme: S-adenosyl-L-methionine:N-dimethylethanolamine-phosphate N-methyltransferase [Spinacia oleracea], encoded by PEAMT
4. CTP + phosphocholine + H+ => CDP-choline + diphosphate (EC 2.7.7.15; 2.7.7.15-RXN)
   enzyme: choline-phosphate cytidylyltransferase [Homo sapiens], encoded by PCYT1A (P49585); located in membrane
   enzyme: choline-phosphate cytidylyltransferase [Saccharomyces cerevisiae], encoded by PCT1 (YGR202C)
   enzyme: choline-phosphate cytidylyltransferase [Streptococcus pneumoniae], encoded by licC (spr1145); cofactors: Mg2+; inhibited by Ca2+; located in cytosol
   enzyme: cholinephosphate cytidylyltransferase, gene not recorded (protein cholinephosphate cytidylyltransferase subunit)
   enzyme: cholinephosphate cytidylyltransferase, gene not recorded; activated by (indol-3-yl)acetate
   enzyme: CTP:phosphocholine cytidylyltransferase [Treponema denticola], encoded by licCA (Q7WYX5)
   enzyme: cholinephosphate cytidylyltransferase [Pisum sativum], encoded by PCT2
5. a 1,2-diacyl-sn-glycerol + CDP-choline <=> a phosphatidylcholine + CMP + H+ (EC 2.7.8.2; RXN-5781)
   enzyme: cholinephosphotransferase, gene not recorded (protein aminoalcoholphosphotransferase); inhibited by CMP, Ca2+
   enzyme: diacylglycerol cholinephosphotransferase [Treponema denticola], encoded by CPT (Q73RR4); cofactors: Mn2+
   enzyme: CDP-choline:1,2-diacylglycerol cholinephosphotransferase, gene not recorded
   enzyme: CDP-choline:1,2-diacylglycerol cholinephosphotransferase, gene not recorded (protein aminoalcoholphosphotransferase); inhibited by CMP (allosteric), Ca2+
   enzyme: CDP-choline:1,2-diacylglycerol cholinephosphotransferase, gene not recorded; inhibited by CDP-ethanolamine (competitive), CDP-choline (competitive)
   enzyme: 1,2-diacyl-sn-glycerol cholinephosphotransferase [Homo sapiens], encoded by CEPT1 (PRO1101); cofactors: Mg2+; located in endoplasmic reticulum membrane
   enzyme: cholinephosphotransferase [Saccharomyces cerevisiae], encoded by CPT1 (YNL130C); cofactors: a phospholipid; activated by Mg2+; inhibited by octyl β-D-glucopyranoside, decylglucoside, CMP
   enzyme: cholinephosphotransferase, gene not recorded (protein aminoalcoholphosphotransferase); inhibited by Ca2+, CMP
   enzyme: CDP-choline:1,2-diacyl-sn-glycerol cholinephosphotransferase, gene not recorded (protein aminoalcoholphosphotransferase); inhibited by CMP (allosteric), Ca2+
   enzyme: CDP-choline:1,2-diacyl-sn-glycerol cholinephosphotransferase [Glycine max], encoded by AAPT1
   enzyme: CDP-choline:1,2-diacyl-sn-glycerol cholinephosphotransferase [Arabidopsis thaliana], encoded by AAPT1, AAPT2

Genes (12): PEAMT, NMT 1, PCYT1A, PCT1, licC, licCA, PCT2, CPT, CEPT1, CPT1, AAPT1, AAPT2

Identifier: PWY4FS-2
Pathway class: Phosphatidylcholine Biosynthesis
Part of: superpathway of phospholipid biosynthesis II (plants); superpathway of phosphatidylcholine biosynthesis
Expected taxonomic range: Viridiplantae
References: PMID 11115895, 16666464, 16666397, 438165, 10858449, 7998981

Summary:
Phosphatidylcholine is one of the major constituents of membrane phospholipids (see superpathway of phospholipid biosynthesis II (plants)). The phosphatidylcholine biosynthetic pathways vary among different organisms.

There are at least four alternative routes have been reported in plants. Two additional routes were reported in animals [PMID 438165] and bacteria [PMID 10858449] (see pathways phosphatidylcholine biosynthesis V and phosphatidylcholine biosynthesis VI).

1) The Kennedy pathway ( phosphatidylcholine biosynthesis I) depends on choline kinase and on the availability of choline.

2) The second pathway (depicted here) depends on three consecutive N-methylation steps that are carried out on phospho-bases, phosphoethanolamine, phospho-N-methylethanolamine, and phospho-N-dimethylethanolamine.

3) The third pathway ( phosphatidylcholine biosynthesis III) depends on an initial N-methylation with phospho-base phosphoethanolamine, and followed by two downstream N-methylations on phosphatidyl-bases, phosphatidyl-N-methylethanolamine and phosphatidyl-N-dimethylethanolamine. In plants, phosphatidyl-N-methylethanolamine is believed to be derived from CDP-methylethanolamine, whereas in animals, it is a direct methylation product from phosphatidylethanolamine [PMID 438165].

4) The fourth pathway ( phosphatidylcholine biosynthesis IV) depends on two N-methylations with phospho-base phosphoethanolamine and phospho-N-methylethanolamine, followed by a downstream N-methylation on phosphatidyl-base phosphatidyl-N-dimethylethanolamine.

Radio tracer experiments with crude cell extracts suggested such a pathway in Lemna and carrot [PMID 16666464], but not in soybean. An Arabidopsis gene (AtNMT1) was isolated through functional complementation of a yeast mutant deficient in phosphatidylcholine. Assay of the AtNMT1 recombinant enzyme indicated that it catalyzes three sequential methylations of phosphoethanolamine to form phosphocholine [PMID 11115895].
